Metabolic pathway map for vitamin D2 using GeneGo MetaCore™
A Strategy for Analyzing Gene–Nutrient Interactions in Type 2 Diabetes. Carolyn Wise, et al. J Diabetes Sci Technol. 2009 Jul;3(4):710-721. PMC2769961, F1

Metabolic pathway map for vitamin D2 using GeneGo MetaCore™. The subset of genes encoding these proteins that map to QTL is listed in , which also lists candidate gene for micronutrients listed in . Symbols are explained in the legend.
